4-tert-octylphenol
Mus musculus, Comparative Toxicogenomics Database, MeSH C105260

4-tert-octylphenol results in increased expression of mRNA:
- SPRR2A, Sprr2b, Sprr2c-ps, Sprr2d, Sprr2e, Sprr2f, Sprr2g (PMID 20438831)
- Cda, Shmt1 (PMID 30487447)
- Muc1 (PMID 30061528)
- Pou5f1 (PMID 20615461)

4-tert-octylphenol results in decreased expression of mRNA:
- Hoxa10, Lif, Pgr, Slc8a1 (PMID 30061528)
- Cyp11a1, Cyp17a1, Star (PMID 17696135)
- Cyp19a1, Hsd3b1 (PMID 29029336)
- Esr1 (PMID 23557686)

4-tert-octylphenol results in decreased expression of protein:
- Ar (PMID 21463676)
- Cyp11a1 (PMID 17696135)
- Esr1 (PMID 23557686)
- Tgfb2 (PMID 18065773)

4-tert-octylphenol results in increased expression of protein:
- Cda, Shmt1 (PMID 30487447)
- Muc1 (PMID 30061528)
- Sprr2a1 (PMID 23735658)

4-tert-octylphenol affects the expression of mRNA:
- Trpv5, Trpv6 (PMID 30061528)

4-tert-octylphenol affects the expression of protein:
- Trpv5, Trpv6 (PMID 30061528)

4-tert-octylphenol results in decreased activity of protein:
- Ar (PMID 18294747)

4-tert-octylphenol binds to protein:
- Esr1 (PMID 11162928)

Interactions in context:
- [Diethylhexyl Phthalate co-treated with Dibutyl Phthalate co-treated with butylbenzyl phthalate co-treated with 4-nonylphenol co-treated with 4-tert-octylphenol] results in increased expression of ADAR mRNA (PMID 28611354)
- 4-tert-octylphenol results in increased expression of and results in increased activity of CASP3 protein (PMID 29029336)
- [Diethylhexyl Phthalate co-treated with Dibutyl Phthalate co-treated with butylbenzyl phthalate co-treated with 4-nonylphenol co-treated with 4-tert-octylphenol] results in increased activity of CASP3 protein (PMID 28611354)
- [Diethylhexyl Phthalate co-treated with Dibutyl Phthalate co-treated with butylbenzyl phthalate co-treated with 4-nonylphenol co-treated with 4-tert-octylphenol] results in increased expression of and results in increased activity of CASP3 protein (PMID 29029336)
- [Diethylhexyl Phthalate co-treated with Dibutyl Phthalate co-treated with butylbenzyl phthalate co-treated with 4-nonylphenol co-treated with 4-tert-octylphenol] results in decreased expression of CCT2 mRNA (PMID 30698749)
- [Diethylhexyl Phthalate co-treated with Dibutyl Phthalate co-treated with butylbenzyl phthalate co-treated with 4-nonylphenol co-treated with 4-tert-octylphenol] results in increased expression of CNDP2 mRNA (PMID 30698749)
- [Diethylhexyl Phthalate co-treated with Dibutyl Phthalate co-treated with butylbenzyl phthalate co-treated with 4-nonylphenol co-treated with 4-tert-octylphenol] results in decreased expression of CYP11A1 mRNA (PMID 28611354, 29029336)
- [Diethylhexyl Phthalate co-treated with Dibutyl Phthalate co-treated with butylbenzyl phthalate co-treated with 4-nonylphenol co-treated with 4-tert-octylphenol] results in increased expression of CYP17A1 mRNA (PMID 28611354, 29029336)
- [Diethylhexyl Phthalate co-treated with Dibutyl Phthalate co-treated with butylbenzyl phthalate co-treated with 4-nonylphenol co-treated with 4-tert-octylphenol] results in decreased expression of CYP19A1 mRNA (PMID 28611354, 29029336)
- [Diethylhexyl Phthalate co-treated with Dibutyl Phthalate co-treated with butylbenzyl phthalate co-treated with 4-nonylphenol co-treated with 4-tert-octylphenol] results in decreased expression of CYP19A1 protein (PMID 29029336)
- [Diethylhexyl Phthalate co-treated with Dibutyl Phthalate co-treated with butylbenzyl phthalate co-treated with 4-nonylphenol co-treated with 4-tert-octylphenol] results in increased expression of DIABLO mRNA (PMID 30698749)
- [Diethylhexyl Phthalate co-treated with Dibutyl Phthalate co-treated with butylbenzyl phthalate co-treated with 4-nonylphenol co-treated with 4-tert-octylphenol] results in increased expression of DROSHA mRNA (PMID 28611354)
- [Diethylhexyl Phthalate co-treated with Dibutyl Phthalate co-treated with butylbenzyl phthalate co-treated with 4-nonylphenol co-treated with 4-tert-octylphenol] results in increased expression of EIF4E mRNA (PMID 30698749)
- 4-tert-octylphenol inhibits the reaction [Fulvestrant results in increased expression of ESR1 mRNA] (PMID 30061528)
- Fulvestrant inhibits the reaction [4-tert-octylphenol results in decreased expression of ESR1 mRNA] (PMID 23557686)
- [Diethylhexyl Phthalate co-treated with Dibutyl Phthalate co-treated with butylbenzyl phthalate co-treated with 4-nonylphenol co-treated with 4-tert-octylphenol] results in decreased expression of FKBP4 mRNA (PMID 30698749)
- [Diethylhexyl Phthalate co-treated with Dibutyl Phthalate co-treated with butylbenzyl phthalate co-treated with 4-nonylphenol co-treated with 4-tert-octylphenol] results in decreased expression of GSTM2 mRNA (PMID 30698749)
- [Diethylhexyl Phthalate co-treated with Dibutyl Phthalate co-treated with butylbenzyl phthalate co-treated with 4-nonylphenol co-treated with 4-tert-octylphenol] results in decreased expression of GSTM7 mRNA (PMID 30698749)
- [Diethylhexyl Phthalate co-treated with Dibutyl Phthalate co-treated with butylbenzyl phthalate co-treated with 4-nonylphenol co-treated with 4-tert-octylphenol] results in increased expression of HINT1 mRNA (PMID 30698749)
- 4-tert-octylphenol inhibits the reaction [Fulvestrant results in increased expression of HOXA10 mRNA] (PMID 30061528)
- [Fulvestrant co-treated with 4-tert-octylphenol] results in decreased expression of HOXA10 mRNA (PMID 30061528)
- [Diethylhexyl Phthalate co-treated with Dibutyl Phthalate co-treated with butylbenzyl phthalate co-treated with 4-nonylphenol co-treated with 4-tert-octylphenol] results in decreased expression of HSPA8 mRNA (PMID 30698749)
- [Diethylhexyl Phthalate co-treated with Dibutyl Phthalate co-treated with butylbenzyl phthalate co-treated with 4-nonylphenol co-treated with 4-tert-octylphenol] results in increased expression of IVD mRNA (PMID 30698749)
- [Diethylhexyl Phthalate co-treated with Dibutyl Phthalate co-treated with butylbenzyl phthalate co-treated with 4-nonylphenol co-treated with 4-tert-octylphenol] results in decreased expression of MIR106B (PMID 30698749)
- [Diethylhexyl Phthalate co-treated with Dibutyl Phthalate co-treated with butylbenzyl phthalate co-treated with 4-nonylphenol co-treated with 4-tert-octylphenol] results in decreased expression of MIR1291 mRNA (PMID 28611354)
- [Diethylhexyl Phthalate co-treated with Dibutyl Phthalate co-treated with butylbenzyl phthalate co-treated with 4-nonylphenol co-treated with 4-tert-octylphenol] results in decreased expression of MIR148B (PMID 30698749)
- [Diethylhexyl Phthalate co-treated with Dibutyl Phthalate co-treated with butylbenzyl phthalate co-treated with 4-nonylphenol co-treated with 4-tert-octylphenol] results in decreased expression of MIR15B (PMID 30698749)
- [Diethylhexyl Phthalate co-treated with Dibutyl Phthalate co-treated with butylbenzyl phthalate co-treated with 4-nonylphenol co-treated with 4-tert-octylphenol] results in decreased expression of MIR15B mRNA (PMID 28611354)
- [Diethylhexyl Phthalate co-treated with Dibutyl Phthalate co-treated with butylbenzyl phthalate co-treated with 4-nonylphenol co-treated with 4-tert-octylphenol] results in decreased expression of MIR15B mRNA alternative form (PMID 28611354)
- [Diethylhexyl Phthalate co-treated with Dibutyl Phthalate co-treated with butylbenzyl phthalate co-treated with 4-nonylphenol co-treated with 4-tert-octylphenol] results in decreased expression of MIR18 mRNA (PMID 28611354)
- [Diethylhexyl Phthalate co-treated with Dibutyl Phthalate co-treated with butylbenzyl phthalate co-treated with 4-nonylphenol co-treated with 4-tert-octylphenol] results in decreased expression of MIR18 mRNA alternative form (PMID 28611354)
- [Diethylhexyl Phthalate co-treated with Dibutyl Phthalate co-treated with butylbenzyl phthalate co-treated with 4-nonylphenol co-treated with 4-tert-octylphenol] results in decreased expression of MIR18A (PMID 30698749)
- [Diethylhexyl Phthalate co-treated with Dibutyl Phthalate co-treated with butylbenzyl phthalate co-treated with 4-nonylphenol co-treated with 4-tert-octylphenol] results in decreased expression of MIR1981 mRNA (PMID 28611354)
- [Diethylhexyl Phthalate co-treated with Dibutyl Phthalate co-treated with butylbenzyl phthalate co-treated with 4-nonylphenol co-treated with 4-tert-octylphenol] results in decreased expression of MIR1981 mRNA alternative form (PMID 28611354)
- [Diethylhexyl Phthalate co-treated with Dibutyl Phthalate co-treated with butylbenzyl phthalate co-treated with 4-nonylphenol co-treated with 4-tert-octylphenol] results in decreased expression of MIR20B (PMID 30698749)
- [Diethylhexyl Phthalate co-treated with Dibutyl Phthalate co-treated with butylbenzyl phthalate co-treated with 4-nonylphenol co-treated with 4-tert-octylphenol] results in decreased expression of MIR20B mRNA (PMID 28611354)
- [Diethylhexyl Phthalate co-treated with Dibutyl Phthalate co-treated with butylbenzyl phthalate co-treated with 4-nonylphenol co-treated with 4-tert-octylphenol] results in decreased expression of MIR20B mRNA alternative form (PMID 28611354)
- [Diethylhexyl Phthalate co-treated with Dibutyl Phthalate co-treated with butylbenzyl phthalate co-treated with 4-nonylphenol co-treated with 4-tert-octylphenol] results in decreased expression of MIR23A (PMID 30698749)
- [Diethylhexyl Phthalate co-treated with Dibutyl Phthalate co-treated with butylbenzyl phthalate co-treated with 4-nonylphenol co-treated with 4-tert-octylphenol] results in decreased expression of MIR3085 (PMID 30698749)
- [Diethylhexyl Phthalate co-treated with Dibutyl Phthalate co-treated with butylbenzyl phthalate co-treated with 4-nonylphenol co-treated with 4-tert-octylphenol] results in decreased expression of MIR3085 mRNA (PMID 28611354)
- [Diethylhexyl Phthalate co-treated with Dibutyl Phthalate co-treated with butylbenzyl phthalate co-treated with 4-nonylphenol co-treated with 4-tert-octylphenol] results in decreased expression of MIR3085 mRNA alternative form (PMID 28611354)
- [Diethylhexyl Phthalate co-treated with Dibutyl Phthalate co-treated with butylbenzyl phthalate co-treated with 4-nonylphenol co-treated with 4-tert-octylphenol] results in decreased expression of MIR320 (PMID 30698749)
- [Diethylhexyl Phthalate co-treated with Dibutyl Phthalate co-treated with butylbenzyl phthalate co-treated with 4-nonylphenol co-treated with 4-tert-octylphenol] results in decreased expression of MIR339 (PMID 30698749)
- [Diethylhexyl Phthalate co-treated with Dibutyl Phthalate co-treated with butylbenzyl phthalate co-treated with 4-nonylphenol co-treated with 4-tert-octylphenol] results in increased expression of MIR34B mRNA (PMID 28611354)
- [Diethylhexyl Phthalate co-treated with Dibutyl Phthalate co-treated with butylbenzyl phthalate co-treated with 4-nonylphenol co-treated with 4-tert-octylphenol] results in decreased expression of MIR378B mRNA (PMID 28611354)
- [Diethylhexyl Phthalate co-treated with Dibutyl Phthalate co-treated with butylbenzyl phthalate co-treated with 4-nonylphenol co-treated with 4-tert-octylphenol] results in decreased expression of MIR382 mRNA (PMID 28611354)
- [Diethylhexyl Phthalate co-treated with Dibutyl Phthalate co-treated with butylbenzyl phthalate co-treated with 4-nonylphenol co-treated with 4-tert-octylphenol] results in decreased expression of MIR500 (PMID 30698749)
- [Diethylhexyl Phthalate co-treated with Dibutyl Phthalate co-treated with butylbenzyl phthalate co-treated with 4-nonylphenol co-treated with 4-tert-octylphenol] results in decreased expression of MIR501 (PMID 30698749)
- [Diethylhexyl Phthalate co-treated with Dibutyl Phthalate co-treated with butylbenzyl phthalate co-treated with 4-nonylphenol co-treated with 4-tert-octylphenol] results in decreased expression of MIR7217 (PMID 30698749)
- [Diethylhexyl Phthalate co-treated with Dibutyl Phthalate co-treated with butylbenzyl phthalate co-treated with 4-nonylphenol co-treated with 4-tert-octylphenol] results in increased expression of MIR7686 mRNA (PMID 28611354)
- [Diethylhexyl Phthalate co-treated with Dibutyl Phthalate co-treated with butylbenzyl phthalate co-treated with 4-nonylphenol co-treated with 4-tert-octylphenol] results in decreased expression of MIR871 (PMID 30698749)
- [Diethylhexyl Phthalate co-treated with Dibutyl Phthalate co-treated with butylbenzyl phthalate co-treated with 4-nonylphenol co-treated with 4-tert-octylphenol] results in decreased expression of MIR878 (PMID 30698749)
- [Diethylhexyl Phthalate co-treated with Dibutyl Phthalate co-treated with butylbenzyl phthalate co-treated with 4-nonylphenol co-treated with 4-tert-octylphenol] results in decreased expression of MIR883A (PMID 30698749)
- [Diethylhexyl Phthalate co-treated with Dibutyl Phthalate co-treated with butylbenzyl phthalate co-treated with 4-nonylphenol co-treated with 4-tert-octylphenol] results in decreased expression of MIR883B (PMID 30698749)
- [Diethylhexyl Phthalate co-treated with Dibutyl Phthalate co-treated with butylbenzyl phthalate co-treated with 4-nonylphenol co-treated with 4-tert-octylphenol] results in increased expression of MPI mRNA (PMID 30698749)
- Fulvestrant promotes the reaction [4-tert-octylphenol results in increased expression of MUC1 mRNA] (PMID 30061528)
- [Diethylhexyl Phthalate co-treated with Dibutyl Phthalate co-treated with butylbenzyl phthalate co-treated with 4-nonylphenol co-treated with 4-tert-octylphenol] results in increased expression of NME2 mRNA (PMID 30698749)
- [Diethylhexyl Phthalate co-treated with Dibutyl Phthalate co-treated with butylbenzyl phthalate co-treated with 4-nonylphenol co-treated with 4-tert-octylphenol] results in increased expression of NR1H2 mRNA (PMID 28611354)
- [Diethylhexyl Phthalate co-treated with Dibutyl Phthalate co-treated with butylbenzyl phthalate co-treated with 4-nonylphenol co-treated with 4-tert-octylphenol] results in decreased expression of PDIA3 mRNA (PMID 30698749)
- [Diethylhexyl Phthalate co-treated with Dibutyl Phthalate co-treated with butylbenzyl phthalate co-treated with 4-nonylphenol co-treated with 4-tert-octylphenol] results in increased expression of PGAM1 mRNA (PMID 30698749)
- [Diethylhexyl Phthalate co-treated with Dibutyl Phthalate co-treated with butylbenzyl phthalate co-treated with 4-nonylphenol co-treated with 4-tert-octylphenol] results in increased expression of PGAM1 protein (PMID 30698749)
- [Diethylhexyl Phthalate co-treated with Dibutyl Phthalate co-treated with butylbenzyl phthalate co-treated with 4-nonylphenol co-treated with 4-tert-octylphenol] results in decreased expression of PGP mRNA (PMID 30698749)
- [Diethylhexyl Phthalate co-treated with Dibutyl Phthalate co-treated with butylbenzyl phthalate co-treated with 4-nonylphenol co-treated with 4-tert-octylphenol] results in increased expression of PSMB4 mRNA (PMID 30698749)
- [Diethylhexyl Phthalate co-treated with Dibutyl Phthalate co-treated with butylbenzyl phthalate co-treated with 4-nonylphenol co-treated with 4-tert-octylphenol] results in increased expression of RTRAF mRNA (PMID 30698749)
- [Diethylhexyl Phthalate co-treated with Dibutyl Phthalate co-treated with butylbenzyl phthalate co-treated with 4-nonylphenol co-treated with 4-tert-octylphenol] results in decreased expression of SP1 mRNA (PMID 28611354, 29029336)
- [Diethylhexyl Phthalate co-treated with Dibutyl Phthalate co-treated with butylbenzyl phthalate co-treated with 4-nonylphenol co-treated with 4-tert-octylphenol] results in increased expression of STAR mRNA (PMID 28611354, 29029336)
- Fulvestrant promotes the reaction [4-tert-octylphenol results in increased expression of TRPV6 mRNA] (PMID 30061528)
- [Diethylhexyl Phthalate co-treated with Dibutyl Phthalate co-treated with butylbenzyl phthalate co-treated with 4-nonylphenol co-treated with 4-tert-octylphenol] results in decreased expression of VDAC2 mRNA (PMID 30698749)
- [Diethylhexyl Phthalate co-treated with Dibutyl Phthalate co-treated with butylbenzyl phthalate co-treated with 4-nonylphenol co-treated with 4-tert-octylphenol] results in increased expression of ZCCHC11 mRNA (PMID 28611354)

Effects on cell and tissue processes:
- 4-tert-octylphenol results in increased activation of cysteine-type endopeptidase activity, in Seminiferous Tubules (PMID 29029336)
- [Diethylhexyl Phthalate co-treated with Dibutyl Phthalate co-treated with butylbenzyl phthalate co-treated with 4-nonylphenol co-treated with 4-tert-octylphenol] results in increased activation of cysteine-type endopeptidase activity, in Seminiferous Tubules (PMID 29029336)
- [Diethylhexyl Phthalate co-treated with Dibutyl Phthalate co-treated with butylbenzyl phthalate co-treated with 4-nonylphenol co-treated with 4-tert-octylphenol] results in increased apoptotic chromosome condensation, in Seminiferous Tubules, Germ Cells (PMID 29029336)
- [Diethylhexyl Phthalate co-treated with Dibutyl Phthalate co-treated with butylbenzyl phthalate co-treated with 4-nonylphenol co-treated with 4-tert-octylphenol] results in increased apoptotic chromosome condensation, in Testis (PMID 28611354)
- [[Diethylhexyl Phthalate co-treated with Dibutyl Phthalate co-treated with butylbenzyl phthalate co-treated with 4-nonylphenol co-treated with 4-tert-octylphenol] results in increased apoptotic chromosome condensation] which results in increased activity of CASP3 protein, in Testis (PMID 28611354)
- 4-tert-octylphenol results in increased cytidine metabolic process, in Liver (PMID 30487447)
- [4-tert-octylphenol results in increased cytidine metabolic process] which results in increased abundance of Cytidine, in Liver (PMID 30487447)
- 4-tert-octylphenol results in decreased embryo implantation, in Uterus (PMID 30061528)
- 4-tert-octylphenol results in decreased embryonic brain development, in Brain (PMID 40347494)
- [Diethylhexyl Phthalate co-treated with Dibutyl Phthalate co-treated with butylbenzyl phthalate co-treated with 4-nonylphenol co-treated with 4-tert-octylphenol] affects estrogen metabolic process, in Testis (PMID 28611354)
- [[Diethylhexyl Phthalate co-treated with Dibutyl Phthalate co-treated with butylbenzyl phthalate co-treated with 4-nonylphenol co-treated with 4-tert-octylphenol] affects estrogen metabolic process] which results in decreased abundance of Estradiol, in Testis (PMID 28611354)
- 4-tert-octylphenol results in increased glutamine metabolic process, in Liver (PMID 30487447)
- [Diethylhexyl Phthalate co-treated with Dibutyl Phthalate co-treated with butylbenzyl phthalate co-treated with 4-nonylphenol co-treated with 4-tert-octylphenol] affects Leydig cell proliferation, in Seminiferous Tubules (PMID 28611354)
- [Diethylhexyl Phthalate co-treated with Dibutyl Phthalate co-treated with butylbenzyl phthalate co-treated with 4-nonylphenol co-treated with 4-tert-octylphenol] affects male gonad development, in Testis (PMID 28611354)
- [Diethylhexyl Phthalate co-treated with Dibutyl Phthalate co-treated with butylbenzyl phthalate co-treated with 4-nonylphenol co-treated with 4-tert-octylphenol] affects male gonad development, in Seminiferous Epithelium (PMID 28611354)
- 4-tert-octylphenol results in increased negative regulation of estradiol secretion, in Testis (PMID 29029336)
- [Diethylhexyl Phthalate co-treated with Dibutyl Phthalate co-treated with butylbenzyl phthalate co-treated with 4-nonylphenol co-treated with 4-tert-octylphenol] results in increased negative regulation of estradiol secretion, in Testis (PMID 29029336)
- 4-tert-octylphenol results in increased negative regulation of organ growth, in Liver (PMID 30487447)
- 4-tert-octylphenol results in increased purine nucleobase metabolic process, in Liver (PMID 30487447)
- [4-tert-octylphenol results in increased purine nucleobase metabolic process] which results in increased abundance of purine, in Liver (PMID 30487447)
- 4-tert-octylphenol results in decreased seminiferous tubule development, in Seminiferous Tubules (PMID 29029336)
- [Diethylhexyl Phthalate co-treated with Dibutyl Phthalate co-treated with butylbenzyl phthalate co-treated with 4-nonylphenol co-treated with 4-tert-octylphenol] results in decreased seminiferous tubule development, in Seminiferous Tubules (PMID 29029336)
- 4-tert-octylphenol results in decreased spermatogenesis, in Testis (PMID 29029336)
- [Diethylhexyl Phthalate co-treated with Dibutyl Phthalate co-treated with butylbenzyl phthalate co-treated with 4-nonylphenol co-treated with 4-tert-octylphenol] results in decreased spermatogenesis, in Testis (PMID 29029336)
- 4-tert-octylphenol results in increased uridine metabolic process, in Liver (PMID 30487447)
- [4-tert-octylphenol results in increased uridine metabolic process] which results in increased abundance of Uridine, in Liver (PMID 30487447)
- 4-tert-octylphenol results in increased vitamin B6 metabolic process, in Liver (PMID 30487447)
- [4-tert-octylphenol results in increased vitamin B6 metabolic process] which results in decreased abundance of Vitamin B 6, in Liver (PMID 30487447)
